bokb (ZFIN:ZDB-GENE-040426-1346)
Organism: Danio rerio
Type: Gene Ontology causal activity model

Annotated activities:
- bokb acts causally upstream of or within not positive regulation of apoptotic process [PMID 16888646]